NSMCE2 (Homo sapiens): relations recorded in Comparative Toxicogenomics Database
Gene-to-gene relations here were derived automatically, often by joining two papers through a shared chemical. They need not mean that one gene acts on the other.

NSMCE2 has its state changed by AQP7 [PMID 11972053, 32406909]; AQP9 [PMID 11972053, 19341753, 32406909]; AS3MT [PMID 28537708, 32406909]; CTSL [PMID 23968587, 32406909]; GSTO1 [PMID 16930657, 32406909]; PNP [PMID 12928150, 19248796, 32406909]; SLCO1B1 [PMID 16479312, 32406909].
NSMCE2 is affected by (-)-epigallocatechin 3-gallate [PMID 22079256]; 17beta-estradiol [PMID 31614463, 32622090]; 4,4'-sulfonyldiphenol [PMID 31601247]; Arsenic [PMID 32525701]; N(alpha)-methyl-L-tryptophan [PMID 31054353]; Resveratrol [PMID 23557933]; acrylamide [PMID 32763439]; aflatoxin B1 [PMID 22100608]; aristolochic acid A [PMID 33212167]; arsenite(3-) [PMID 32406909]; benzo[a]pyrene [PMID 20064835, 26238291, 27901495]; bisphenol A [PMID 28505145, 31601247]; cisplatin [PMID 19561079]; cyclosporin A [PMID 20106945]; dicrotophos [PMID 28302478]; doxorubicin [PMID 29803840]; fulvestrant [PMID 31601247]; potassium chromate [PMID 22079256]; sunitinib [PMID 31533062]; urethane [PMID 28818685].
NSMCE2 is in a complex with G3BP1.